Source: MetaCyc pathway diagram

Processes:
1. NADP+ + 2-keto-D-gluconate => 2,5-didehydro-D-gluconate + H+ + NADPH
   catalysed by: 2,5-didehydrogluconate reductase
2. NADPH + H+ + 2,5-didehydro-D-gluconate => 5-dehydro-D-gluconate + NADP+
   catalysed by: GhrB
3. H+ + NAD(P)H + 5-dehydro-D-gluconate <=> D-gluconate + NAD(P)+
   catalysed by: IdnO
4. 2-keto-D-gluconate + H+ + NADPH => D-gluconate + NADP+
5. D-gluconate + ATP => D-gluconate 6-phosphate + H+ + ADP
   catalysed by: GntK; IdnK; gluconate kinase; C9orf103
6. H+ + 5-dehydro-D-gluconate + NAD(P)H <=> L-idonate + NAD(P)+
   catalysed by: IdnD
7. 2,5-didehydro-D-gluconate + H+ + NADPH => NADP+ + 2-keto-L-gulonate
   catalysed by: DkgA; DkgB
8. 2-keto-L-gulonate + H+ + NADPH => L-idonate + NADP+

This is the pathway ketogluconate metabolism

Identifier: KETOGLUCONMET-PWY
